Text mining of the figure suggests these Homo sapiens genes: ZNRF3, RNF43, CTNNB1, APC, LRP5, LRP6, LGR4, LGR5, LGR6

Caption: Schematic representation of Wnt/β-catenin signaling pathway
Paper: Review of recent molecular pathology of bladder urothelial carcinoma. Peng Su, et al. Discov Oncol. 2025 Dec;16(NA). PMC11954783, F2
Pathway figure: Review of recent molecular pathology of bladder urothelial carcinoma
